RPL38 (SGD:S000004317)
Organism: Saccharomyces cerevisiae S288C
Type: Gene Ontology causal activity model

Annotated activities:
- RPL38 acts in cytoplasmic translation [curator inference: PMID 11983894]
- RPL38 has structural constituent of ribosome [curator inference: PMID 11983894]
Other statements:
- RPL38 (part of cytosolic large ribosomal subunit) [direct assay: PMID 11983894]